Organism: Homo sapiens
Source: miRTarBase
Content: experimentally tested microRNA to target interactions; genes are those of the organism named

Weak evidence from HITS-CLIP, PMID 19536157 (8):
GALNT10, INF2, NPCA1, PGK1, PSG4, SACK1F, SORBS3, ZDHHC22

Weak evidence from HITS-CLIP, PMID 23313552 (4):
- ATG9A (autophagy related 9A)
- NAIF1 (nuclear apoptosis inducing factor 1)
- ACACA (acetyl-CoA carboxylase alpha)
- GEMIN4 (gem nuclear organelle associated protein 4)

Weak evidence from HITS-CLIP, PMID 23824327 (15):
IGF1R RABAC1 BRSK2 GLP1R SHANK2 SLC12A5 TTYH3 POU5F1B DIAPH1 COPS7B ATF6B KLHL12 IGF2BP1 KCNJ10 HIPK1

Weak evidence from HITS-CLIP, PMID 27418678 (3):
MNT, MTCL3, CDH12

Weak evidence from HITS-CLIP, PMID 28735896 (1):
MAP6D1

Weak evidence from PAR-CLIP, PMID 20371350 (14):
PHAX PHF13 MKNK2 FAM241A ANP32E ZNF350 GPATCH8 RPS17 SOD2 SULT1B1 NR3C1 TRPM3 TM9SF3 RAB32

Weak evidence from PAR-CLIP, PMID 21572407 (8):
- ZNF487 (zinc finger protein 487)
- ZNF84 (zinc finger protein 84)
- RSRC1 (arginine and serine rich coiled-coil 1)
- TBL1XR1 (TBL1X/Y related 1)
- VLDLR (very low density lipoprotein receptor)
- CA12 (carbonic anhydrase 12)
- PAK2 (p21 (RAC1) activated kinase 2)
- FOXC1 (forkhead box C1)

Weak evidence from PAR-CLIP, PMID 22012620 (12):
- RPS11 (ribosomal protein S11)
- NUFIP2 (nuclear FMR1 interacting protein 2)
- NUDT5 (nudix hydrolase 5)
- PALM2AKAP2 (PALM2 and AKAP2 fusion)
- C18orf32 (chromosome 18 open reading frame 32)
- ZNF24 (zinc finger protein 24)
- SLC25A42 (solute carrier family 25 member 42)
- SYNPO (synaptopodin)
- ICMT (isoprenylcysteine carboxyl methyltransferase)
- VCF1 (VCP nuclear cofactor family member 1)
- FSIP2 (fibrous sheath interacting protein 2)
- TNFSF14 (TNF superfamily member 14)

Weak evidence from PAR-CLIP, PMID 23446348 (3):
- RABGAP1 (RAB GTPase activating protein 1)
- RDX (radixin)
- WBP2 (WW domain binding protein 2)

Weak evidence from PAR-CLIP, PMID 23592263 (6):
ATP6V0B, GNPNAT1, HDGF, MTUS1, PITPNM3, PTGES2

Weak evidence from PAR-CLIP, PMID 24398324 (2):
- SKIL (SKI like proto-oncogene)
- EEF2 (eukaryotic translation elongation factor 2)

Weak evidence from PAR-CLIP, PMID 26701625 (3):
REEP4, AFMID, SMCR8

Weak evidence from PAR-CLIP, PMID 27292025 (2):
SZT2, ZMIZ1

microRNA: hsa-miR-4433b-5p
